thiamin salvage III

Organism: Homo sapiens
Source: HumanCyc (Pathway Commons 12) PWY-6898

Steps:

(1) thiamin + ATP = thiamin diphosphate + AMP + H+
Equation: thiamin + ATP -> thiamin diphosphate + H+ + AMP
Location: cytosol
Catalyst: hTPK1 (EC 2.7.6.2)

Genes (1): TPK1